DMKH2-10 (cpd23251) in ModelSEED biochemistry

formula C60H88O2, charge 0, mass 840.0; SMILES CC(C)=CCC/C(C)=C/CC/C(C)=C/CC/C(C)=C/CC/C(C)=C/CC/C(C)=C/CC/C(C)=C/CC/C(C)=C/CC/C(C)=C/CC/C(C)=C/Cc1cc(O)c2ccccc2c1O; InChIKey FNBTZSJWSSLPPL-ALCXCGRTSA-N

Synonyms: 2-[(2E,6E,10E,14E,18E,22E,26E,30E,34E)-3,7,11,15,19,23,27,31,35,39-decamethyltetraconta-2,6,10,14,18,22,26,30,34,38-decaen-1-yl]naphthalene-1,4-diol; 2-demethylmenaquinol-10; demethylmenaquinol-10

MetaCyc CPD-12119; ChEBI 84546

Formed in:
- H+ + 1-4-Dihydroxy-2-naphthoate + all-trans-Decaprenyl diphosphate => CO2 + PPi + DMKH2-10 (rxn21346, EC 2.5.1.74)
- NADPH + H+ + DMK-10 <=> NADP + DMKH2-10 (rxn36802, EC 1.6.5.2)
- NADH + H+ + DMK-10 <=> NAD + DMKH2-10 (rxn36803, EC 1.6.5.2)
Consumed in:
- Acceptor + DMKH2-10 <=> DMK-10 + Donor-H2 (rxn21453)
- S-Adenosyl-L-methionine + DMKH2-10 <=> S-Adenosyl-homocysteine + H+ + MKH2-10 (rxn25518, EC 2.1.1.163)